Organism: Symbiobacterium thermophilum (strain DSM 24528 / JCM 14929 / IAM 14863 / T)

Sub-pathway: L-glutamate 5-semialdehyde from L-glutamate
Step 1 of 2: Glutamate 5-kinase, gene proB (STH2540), UniProt Q67LC1, EC 2.7.2.11
  L-glutamate + ATP = L-glutamyl 5-phosphate + ADP [RHEA:14877]
  Location: Cytoplasm
  Function: Catalyzes the transfer of a phosphate group to glutamate to form L-glutamate 5-phosphate.
  Evidence for the pathway: by sequence model
Step 2 of 2: Gamma-glutamyl phosphate reductase, gene proA (STH2539), UniProt Q67LC2, EC 1.2.1.41
  L-glutamate 5-semialdehyde + phosphate + NADP(+) = L-glutamyl 5-phosphate + NADPH + H(+) [RHEA:19541]
  Location: Cytoplasm
  Function: Catalyzes the NADPH-dependent reduction of L-glutamate 5-phosphate into L-glutamate 5-semialdehyde and phosphate. The product spontaneously undergoes cyclization to form 1-pyrroline-5-carboxylate.
  Evidence for the pathway: by sequence model

Pathway: L-proline biosynthesis (amino-acid biosynthesis) in Symbiobacterium thermophilum (strain DSM 24528 / JCM 14929 / IAM 14863 / T).
